SERPINB9P1 (Homo sapiens): relations recorded in Comparative Toxicogenomics Database

SERPINB9P1 is affected by N,N-diethyl-m-toluamide [PMID 28991164]; S-(1,2-dichlorovinyl)-L-cysteine [PMID 35811015]; aristolochic acid A [PMID 33212167]; fipronil [PMID 28991164]; lipopolysaccharide [PMID 35811015]; nickel atom [PMID 23195993, 24768652]; nickel sulfate [PMID 22714537]; sodium arsenite [PMID 22714537].